nitrogen fixation II (flavodoxin)

Organisms with evidence: Klebsiella pneumoniae, Azotobacter vinelandii
Source: MetaCyc

Reactions in order:
1. 4 reduced flavodoxin + N2 + 16 ATP + 16 H2O => 4 oxidized flavodoxin + 2 ammonium + H2 + 16 ADP + 16 phosphate + 14 H+ (EC 1.19.6.1; NITROGENASE-FLAVODOXIN-RXN)
   enzyme: nitrogenase [Klebsiella pneumoniae], encoded by nifK (P09772) + nifD (P00466) + nifH (P00458); cofactors: an [8Fe-7S] cluster, a [4Fe-4S] iron-sulfur cluster, Fe-Mo cofactor, Mg2+; inhibited by carbon monoxide (noncompetitive)
   enzyme: nitrogenase [Azotobacter vinelandii], encoded by nifH (P00459) + nifD (P07328) + nifK (P07329); cofactors: an [8Fe-7S] cluster, Fe-Mo cofactor
   enzyme: nitrogenase [Azotobacter vinelandii], encoded by anfH (P16269) + anfD (P16266) + anfK (P16267) + anfG (P16268); cofactors: Mg2+

Genes (7): nifK, nifD, nifH, anfH, anfD, anfK, anfG

Identifier: PWY-7576
Pathway class: Nitrogen fixation
Expected taxonomic range: Archaea; Bacteria
